Mechanisms whereby IL-1Ra overexpression in MSCs significantly improved the prognosis of HC through the HtrA3 signaling pathway
Interleukin-1 receptor antagonist overexpression in mesenchymal stem cells improves hemorrhagic cystitis outcomes via HtrA serine peptidase 3. Jialin Song, et al. Stem Cell Res Ther. 2025;16(NA). PMC12217520, F7

Mechanisms whereby IL-1Ra overexpression in MSCs significantly improved the prognosis of HC through the HtrA3 signaling pathway. oeIL-1Ra overexpression in MSCs increased the ability of MSCs to migrate to damaged tissues, and secreted IL-1Ra inhibited inflammation in HC. In addition, oeIL-1Ra-MSCs inhibited the JNK–c-JUN pathway to promote HtrA3 expression and activated the ERK–Egr-1 pathway to initiate the transcription and high expression of HtrA3, which promoted angiogenesis and MSC migration

Candidate Homo sapiens genes, from OCR of the figure and alias matching: MAPK8, MAPK9, MAPK10, JUN, EPHB2, MAPK1, MAPK3, EGR1, HTRA3, CAPN5, IL1RN, IL6R, IL1A, IL1B
